BZW2
Type: protein
Organism: Homo sapiens
Identifier: Q9Y6E2
Protein name: eIF5-mimic protein 1

Targets:
- BZW2 up-regulates AKT (protein family) (indirect). PMID 30805927
- BZW2 up-regulates the activity of EIF2S1 by binding. PMID 31643092
- BZW2 up-regulates the activity of EIF3A by binding. PMID 31643092
- BZW2 increases the expression of ATF4 by transcriptional regulation (indirect). PMID 31643092
- BZW2 increases the expression of ERK1/2 (protein family) by transcriptional regulation (indirect). PMID 31643092